Relations of Homo sapiens SVIL in Comparative Toxicogenomics Database, through Pathway Commons
This database curates links between chemicals and genes. Its gene-to-gene pairs are inferred by rule, often only because both genes are linked to the same chemical, so the cited papers may not show a direct effect.

SVIL has its expression controlled by EGF [PMID 24758408]; NOG [PMID 27188386].
SVIL has its state changed by AQP7 [PMID 11972053, 32406909]; AQP9 [PMID 11972053, 19341753, 32406909]; AS3MT [PMID 28537708, 32406909]; CTSL [PMID 23968587, 32406909]; GSTO1 [PMID 16930657, 32406909]; PNP [PMID 12928150, 19248796, 32406909]; SLCO1B1 [PMID 16479312, 32406909].
SVIL is affected by 17beta-estradiol [PMID 20660070, 24758408, 25321415, 26865669, 31614463]; 2,3,7,8-tetrachlorodibenzodioxine [PMID 19901195, 26290441, 33387578]; 4,4'-sulfonyldiphenol [PMID 34186270]; 5-aza-2'-deoxycytidine [PMID 17330099]; 8-Br-cAMP [PMID 20147733]; Arsenic [PMID 25304211]; CGP 52608 [PMID 28238834]; FR900359 [PMID 37730182]; acrolein [PMID 32699268]; afimoxifene [PMID 19901195]; aflatoxin B1 [PMID 27153756]; all-trans-retinoic acid [PMID 33167477]; alpha-pinene [PMID 32699268]; amiodarone [PMID 19774075]; aristolochic acid A [PMID 33212167]; arsenite(3-) [PMID 23974009, 32406909]; benzo[a]pyrene [PMID 27901495, 30157460]; benzo[a]pyrene diol epoxide I [PMID 19150397]; bisphenol A [PMID 27685785, 29275510, 30951980, 33376534, 34186270, 37567409]; butanal [PMID 26079696]; caffeine [PMID 35688186]; clomiphene [PMID 26865669]; cobalt dichloride [PMID 19320972, 24386269]; copper(II) sulfate [PMID 18579281, 19549813]; coumarin [PMID 35688186].
SVIL is affected by cyclosporin A [PMID 20106945, 25562108]; diethylstilbestrol [PMID 26865669]; dorsomorphin [PMID 27188386]; doxorubicin [PMID 29803840]; entinostat [PMID 27188386]; estrone [PMID 26865669]; formaldehyde [PMID 23649840]; fulvestrant [PMID 26865669, 31601247]; genistein [PMID 26865669]; hexestrol [PMID 26865669]; mestranol [PMID 26865669]; methyl methanesulfonate [PMID 23649840]; mifepristone [PMID 17584828]; ozone [PMID 32699268, 35430440]; paracetamol [PMID 21420995, 22230336, 29067470, 33387578]; phenylmercury acetate [PMID 26272509, 27188386]; potassium chromate [PMID 22714537]; progesterone [PMID 20660070]; quercetin [PMID 35688186]; sunitinib [PMID 31533062]; trichostatin A [PMID 24935251]; tris(2-butoxyethyl) phosphate [PMID 29024780]; troglitazone [PMID 19140230]; valproic acid [PMID 19101580, 24935251, 25979313]; volatile organic compound [PMID 32699268].
SVIL is affected by vorinostat [PMID 17330099]; zoledronic acid [PMID 24714768].
SVIL is in a complex with G3BP1; RORA.